Isopentenyl diphosphate biosynthesis via DXP pathway in Ruegeria pomeroyi (strain ATCC 700808 / DSM 15171 / DSS-3) (Silicibacter pomeroyi)

Class: Isoprenoid biosynthesis

Sub-pathway: isopentenyl diphosphate from 1-deoxy-D-xylulose 5-phosphate
Step 1 of 6: 1-deoxy-D-xylulose 5-phosphate reductoisomerase, gene dxr (SPO1667), UniProt Q5LSU9, EC 1.1.1.267
  1-deoxy-D-xylulose 5-phosphate + NADPH + H(+) => 2-C-methyl-D-erythritol 4-phosphate + NADP(+) [RHEA:13717]
  Cofactors: Mg(2+), Mn(2+)
  Evidence for the pathway: by sequence model
Step 2 of 6: Bifunctional enzyme IspD/IspF, gene ispDF (SPO2090), UniProt Q5LRN5, EC 2.7.7.60, 4.6.1.12
  2-C-methyl-D-erythritol 4-phosphate + CTP + H(+) = 4-CDP-2-C-methyl-D-erythritol + diphosphate [RHEA:13429]
  4-CDP-2-C-methyl-D-erythritol 2-phosphate = 2-C-methyl-D-erythritol 2,4-cyclic diphosphate + CMP [RHEA:23864]
  Cofactors: a divalent metal cation
  Function: Bifunctional enzyme that catalyzes the formation of 4-diphosphocytidyl-2-C-methyl-D-erythritol from CTP and 2-C-methyl-D-erythritol 4-phosphate (MEP) (IspD), and catalyzes the conversion of 4-diphosphocytidyl-2-C-methyl-D-erythritol 2-phosphate (CDP-ME2P) to 2-C-methyl-D-erythritol 2,4-cyclodiphosphate (ME-CPP) with a corresponding release of cytidine 5-monophosphate (CMP) (IspF).
  Evidence for the pathway: by sequence model
Step 3 of 6: 4-diphosphocytidyl-2-C-methyl-D-erythritol kinase, gene ispE (SPO0318), UniProt Q5LX98, EC 2.7.1.148
  4-CDP-2-C-methyl-D-erythritol + ATP = 4-CDP-2-C-methyl-D-erythritol 2-phosphate + ADP + H(+) [RHEA:18437]
  Function: Catalyzes the phosphorylation of the position 2 hydroxy group of 4-diphosphocytidyl-2C-methyl-D-erythritol.
  Evidence for the pathway: by sequence model
Step 4 of 6: Bifunctional enzyme IspD/IspF, gene ispDF (SPO2090), UniProt Q5LRN5, EC 2.7.7.60, 4.6.1.12
  2-C-methyl-D-erythritol 4-phosphate + CTP + H(+) = 4-CDP-2-C-methyl-D-erythritol + diphosphate [RHEA:13429]
  4-CDP-2-C-methyl-D-erythritol 2-phosphate = 2-C-methyl-D-erythritol 2,4-cyclic diphosphate + CMP [RHEA:23864]
  Cofactors: a divalent metal cation
  Function: Bifunctional enzyme that catalyzes the formation of 4-diphosphocytidyl-2-C-methyl-D-erythritol from CTP and 2-C-methyl-D-erythritol 4-phosphate (MEP) (IspD), and catalyzes the conversion of 4-diphosphocytidyl-2-C-methyl-D-erythritol 2-phosphate (CDP-ME2P) to 2-C-methyl-D-erythritol 2,4-cyclodiphosphate (ME-CPP) with a corresponding release of cytidine 5-monophosphate (CMP) (IspF).
  Evidence for the pathway: by sequence model
Step 5 of 6: 4-hydroxy-3-methylbut-2-en-1-yl diphosphate synthase (flavodoxin), gene ispG (SPO2594), UniProt Q5LQ99, EC 1.17.7.3
  (2E)-4-hydroxy-3-methylbut-2-enyl diphosphate + oxidized [flavodoxin] + H2O + 2 H(+) = 2-C-methyl-D-erythritol 2,4-cyclic diphosphate + reduced [flavodoxin] [RHEA:43604]
  Cofactors: [4Fe-4S] cluster
  Evidence for the pathway: by sequence model
Step 6 of 6: 4-hydroxy-3-methylbut-2-enyl diphosphate reductase, gene ispH (SPO3207), UniProt Q5LNJ7, EC 1.17.7.4
  isopentenyl diphosphate + 2 oxidized [2Fe-2S]-[ferredoxin] + H2O = (2E)-4-hydroxy-3-methylbut-2-enyl diphosphate + 2 reduced [2Fe-2S]-[ferredoxin] + 2 H(+) [RHEA:24488]
  dimethylallyl diphosphate + 2 oxidized [2Fe-2S]-[ferredoxin] + H2O = (2E)-4-hydroxy-3-methylbut-2-enyl diphosphate + 2 reduced [2Fe-2S]-[ferredoxin] + 2 H(+) [RHEA:24825]
  Cofactors: [4Fe-4S] cluster
  Evidence for the pathway: by sequence model
